Reactions and enzymes of one metabolic pathway
1. autoinducer 2 = (2S,4S)-2-methyl-2,4-dihydroxydihydrofuran-3-one
   enzyme: no enzyme assigned
   note: natural substrates
   ids: MetaCyc RXN-10016
2. (2S,4S)-2-methyl-2,3,3,4-tetrahydroxytetrahydrofuran + tetrahydroxoborate = (2S,4S)-2-methyl-2,3,3,4-tetrahydroxytetrahydrofuran-borate + H2O
   enzyme: no enzyme assigned
   note: natural substrates
   ids: MetaCyc RXN-10019
3. S-adenosyl-L-methionine + demethylated methyl donor = S-adenosyl-L-homocysteine + methylated methyl donor + H+
   enzyme:  (EC 2.1.1)
   note: This is a general reaction describing the transfer of a methyl group from |FRAME: S-ADENOSYLMETHIONINE| to any acceptor. There are many special cases of this reaction which detail the nature of the acceptor.; natural substrates, generic
   ids: MetaCyc RXN-7605
4. (2S,4S)-2-methyl-2,4-dihydroxydihydrofuran-3-one + H2O = (2S,4S)-2-methyl-2,3,3,4-tetrahydroxytetrahydrofuran
   enzyme: no enzyme assigned
   note: natural substrates
   ids: MetaCyc RXN-10018
5. S-adenosyl-L-homocysteine + H2O = S-(5-deoxy-D-ribos-5-yl)-L-homocysteine + adenine
   enzyme: methylthioadenosine nucleosidase (EC 3.2.2.16) [Arabidopsis thaliana MTN1]; aminodeoxyfutalosine nucleosidase (EC 3.2.2.30); adenosylhomocysteine nucleosidase (EC 3.2.2.9) [Escherichia coli K-12 mtnN; Arabidopsis thaliana MTN2; Bacillus subtilis subsp. subtilis str. 168 mtnN]
   note: natural substrates
   ids: KEGG R00194; MetaCyc ADENOSYLHOMOCYSTEINE-NUCLEOSIDASE-RXN; SABIO-RK 740; BRENDA BR19231
6. S-(5-deoxy-D-ribos-5-yl)-L-homocysteine = L-homocysteine + (4S)-4,5-dihydroxypentan-2,3-dione
   enzyme: S-ribosylhomocysteine lyase (EC 4.4.1.21) [Escherichia coli K-12 luxS; Bacillus subtilis subsp. subtilis str. 168 luxS]
   note: natural substrates
   ids: KEGG R01291; MetaCyc RIBOSYLHOMOCYSTEINASE-RXN; SABIO-RK 6873; BRENDA BR48539,BS371157
Gene names in square brackets are Swiss-Prot proteins with that EC number.

Pathway: autoinducer AI-2 biosynthesis II (Vibrio) (MetaCyc pathway; reactions matched in BKMS-react)